BICD1: innate immunity interactions
Curated in InnateDB. Organism: Homo sapiens.

BICD1 interacts with STAT3 (physical association). pull down, epithelial cell, embryonic kidney cell line, PMID 21988832; affinity chromatography technology, PMID 21988832
Complex of 5 interactors (physical association). coimmunoprecipitation, epithelial cell, cervical cancer cell line, PMID 17139249
GSK3B interacts with BICD1 (physical association). anti tag coimmunoprecipitation, PMID 17139249; two hybrid array, PMID 17139249; anti bait coimmunoprecipitation, PMID 17139249; coimmunoprecipitation, epithelial cell, cervical cancer cell line, PMID 17139249